Category: Pulmonary Emphysema
Organism: Homo sapiens
Source: DisGeNet, disease

Members (11):
- CYP2A6, ELN, EPHX1, HMOX1, ITGB6, MMP12, MMP2, MMP9, SERPINA1, TGFB1, TNF